One subsystem of papla-GEM, a genome-scale metabolic model of Papiliotrema laurentii: 62 reactions and 17 genes.

1. acetyl-CoA C-acyltransferase (palmitoyl-CoA), EC 2.3.1.16
   3-oxooctadecanoyl-CoA + CoA => acetyl-CoA + palmitoyl-CoA  (peroxisome)
   Genes: PAPLA_00899 or PAPLA_01492 or PAPLA_01644

2. carnitine O-acetyltransferase, EC 2.3.1.7
   (R)-carnitine + acetyl-CoA => CoA + O-acetylcarnitine  (peroxisome)
   Genes: PAPLA_01481 or PAPLA_02851

3. acyl-CoA oxidase (hexadecanoyl-CoA), EC 1.3.3.6
   oxygen + palmitoyl-CoA => hexadec-2-enoyl-CoA + hydrogen peroxide  (peroxisome)
   Genes: PAPLA_02012 or PAPLA_02013

4. acetyl-CoA C-acyltransferase (tetracosanoyl-CoA), EC 2.3.1.16
   3-oxohexacosanoyl-CoA + CoA => acetyl-CoA + tetracosanoyl-CoA  (peroxisome)
   Genes: PAPLA_00899 or PAPLA_01492 or PAPLA_01644

5. acyl-CoA oxidase (tetracosanoyl-CoA), EC 1.3.3.6
   oxygen + tetracosanoyl-CoA => hydrogen peroxide + trans-tetracos-2-enoyl-CoA  (peroxisome)
   Genes: PAPLA_02012 or PAPLA_02013

6. acetyl-CoA C-acyltransferase (myristoyl-CoA), EC 2.3.1.16
   3-oxopalmitoyl-CoA + CoA => acetyl-CoA + myristoyl-CoA  (peroxisome)
   Genes: PAPLA_00899 or PAPLA_01492 or PAPLA_01644

7. acyl-CoA oxidase (tetradecanoyl-CoA), EC 1.3.3.6
   myristoyl-CoA + oxygen => hydrogen peroxide + trans-tetradec-2-enoyl-CoA  (peroxisome)
   Genes: PAPLA_02012 or PAPLA_02013

8. acetyl-CoA C-acyltransferase (lauroyl-CoA), EC 2.3.1.16
   3-oxotetradecanoyl-CoA + CoA => acetyl-CoA + lauroyl-CoA  (peroxisome)
   Genes: PAPLA_00899 or PAPLA_01492 or PAPLA_01644

9. acyl-CoA oxidase (dodecanoyl-CoA), EC 1.3.3.6
   lauroyl-CoA + oxygen => hydrogen peroxide + trans-dodec-2-enoyl-CoA  (peroxisome)
   Genes: PAPLA_02012 or PAPLA_02013

10. acetyl-CoA C-acyltransferase (octanoyl-CoA), EC 2.3.1.16
   3-oxodecanoyl-CoA + CoA => acetyl-CoA + octanoyl-CoA  (peroxisome)
   Genes: PAPLA_00899 or PAPLA_01492 or PAPLA_01644

11. acyl-CoA oxidase (octanoyl-CoA), EC 1.3.3.6
   octanoyl-CoA + oxygen => hydrogen peroxide + trans-oct-2-enoyl-CoA  (peroxisome)
   Genes: PAPLA_02012 or PAPLA_02013

12. acetyl-CoA C-acyltransferase (decanoyl-CoA), EC 2.3.1.16
   3-oxolauroyl-CoA + CoA => acetyl-CoA + decanoyl-CoA  (peroxisome)
   Genes: PAPLA_00899 or PAPLA_01492 or PAPLA_01644

13. acyl-CoA oxidase (decanoyl-CoA), EC 1.3.3.6
   decanoyl-CoA + oxygen => hydrogen peroxide + trans-dec-2-enoyl-CoA  (peroxisome)
   Genes: PAPLA_02012 or PAPLA_02013

14. alanine glyoxylate aminotransferase, EC 2.6.1.44
   glyoxylate + L-alanine => L-glycine + pyruvate  (cytoplasm)
   Genes: PAPLA_04226

15. carnitine O-acetyltransferase, EC 2.3.1.7
   (R)-carnitine + acetyl-CoA => CoA + O-acetylcarnitine  (cytoplasm)
   Genes: PAPLA_02653

16. carnitine O-acetyltransferase, EC 2.3.1.7
   CoA + O-acetylcarnitine => (R)-carnitine + acetyl-CoA  (mitochondrion)
   Genes: PAPLA_01481 or PAPLA_02851

17. catalase, EC 1.11.1.6
   2 hydrogen peroxide => 2 H2O + oxygen  (cytoplasm)
   Genes: PAPLA_01929 or PAPLA_03509

18. catalase, EC 1.11.1.6
   2 hydrogen peroxide => 2 H2O + oxygen  (peroxisome)
   Genes: PAPLA_01929 or PAPLA_03509 or PAPLA_04772

19. isocitrate dehydrogenase (NADP), EC 1.1.1.42
   isocitrate + NADP(+) => 2-oxoglutarate + CO2 + NADPH  (cytoplasm)
   Genes: PAPLA_03860

20. mevalonate kinase (atp), EC 2.7.1.36
   (R)-mevalonate + ATP => (R)-5-phosphomevalonic acid + ADP + H+  (cytoplasm)
   Genes: PAPLA_02274

21. mevalonate kinase (ctp), EC 2.7.1.36
   (R)-mevalonate + CTP => (R)-5-phosphomevalonic acid + CDP + H+  (cytoplasm)
   Genes: PAPLA_02274

22. mevalonate kinase (gtp), EC 2.7.1.36
   (R)-mevalonate + GTP => (R)-5-phosphomevalonic acid + GDP + H+  (cytoplasm)
   Genes: PAPLA_02274

23. mevalonate kinase (UTP), EC 2.7.1.36
   (R)-mevalonate + UTP => (R)-5-phosphomevalonic acid + H+ + UDP  (cytoplasm)
   Genes: PAPLA_02274

24. NAD diphosphatase, EC 3.6.1.22
   H2O + NAD => AMP + 2 H+ + NMN  (peroxisome)
   Genes: PAPLA_00359

25. isocitrate dehydrogenase, EC 1.1.1.42
   isocitrate + NADP(+) => 2-oxoglutarate + CO2 + NADPH  (mitochondrion)
   Genes: PAPLA_03860

26. fatty acyl-CoA transport via ABC system (C12:0)
   ATP [cytoplasm] + H2O [cytoplasm] + lauroyl-CoA [cytoplasm] => ADP [cytoplasm] + H+ [cytoplasm] + lauroyl-CoA [peroxisome] + phosphate [cytoplasm]
   Genes: PAPLA_00910 and PAPLA_00910

27. fatty acyl-CoA transport via ABC system (C14:0)
   ATP [cytoplasm] + H2O [cytoplasm] + myristoyl-CoA [cytoplasm] => ADP [cytoplasm] + H+ [cytoplasm] + myristoyl-CoA [peroxisome] + phosphate [cytoplasm]
   Genes: PAPLA_00910 and PAPLA_00910

28. fatty acyl-CoA transport via ABC system (C16:0)
   ATP [cytoplasm] + H2O [cytoplasm] + palmitoyl-CoA [cytoplasm] => ADP [cytoplasm] + H+ [cytoplasm] + palmitoyl-CoA [peroxisome] + phosphate [cytoplasm]
   Genes: PAPLA_00910 and PAPLA_00910

29. fatty acyl-CoA transport via ABC system (C16:1)
   ATP [cytoplasm] + H2O [cytoplasm] + palmitoleoyl-CoA(4-) [cytoplasm] => ADP [cytoplasm] + H+ [cytoplasm] + phosphate [cytoplasm] + palmitoleoyl-CoA(4-) [peroxisome]
   Genes: PAPLA_00910 and PAPLA_00910

30. acyl-CoA oxidase (palmitoleoyl-CoA), EC 1.3.3.6
   oxygen + palmitoleoyl-CoA(4-) => hydrogen peroxide + trans-2,cis-9-hexadecadienoyl-CoA  (peroxisome)
   Genes: PAPLA_02012 or PAPLA_02013

31. fatty acyl-CoA transport via ABC system (C18:0)
   ATP [cytoplasm] + H2O [cytoplasm] + stearoyl-CoA [cytoplasm] => ADP [cytoplasm] + H+ [cytoplasm] + phosphate [cytoplasm] + stearoyl-CoA [peroxisome]
   Genes: PAPLA_00910 and PAPLA_00910

32. acyl-CoA oxidase (octadecanoyl-CoA), EC 1.3.3.6
   oxygen + stearoyl-CoA => hydrogen peroxide + trans-octadec-2-enoyl-CoA  (peroxisome)
   Genes: PAPLA_02012 or PAPLA_02013

33. fatty acyl-CoA transport via ABC system (C18:1)
   ATP [cytoplasm] + H2O [cytoplasm] + oleoyl-CoA [cytoplasm] => ADP [cytoplasm] + H+ [cytoplasm] + oleoyl-CoA [peroxisome] + phosphate [cytoplasm]
   Genes: PAPLA_00910 and PAPLA_00910

34. acyl-CoA oxidase (oleoyl-CoA), EC 1.3.3.6
   oleoyl-CoA + oxygen => hydrogen peroxide + trans-2,cis-9-octadecadienoyl-CoA  (peroxisome)
   Genes: PAPLA_02012 or PAPLA_02013

35. fatty acyl-CoA transport via ABC system (C20:0)
   ATP [cytoplasm] + H2O [cytoplasm] + icosanoyl-CoA [cytoplasm] => ADP [cytoplasm] + H+ [cytoplasm] + phosphate [cytoplasm] + icosanoyl-CoA [peroxisome]
   Genes: PAPLA_00910 and PAPLA_00910

36. acyl-CoA oxidase (icosanoyl-CoA), EC 1.3.3.6
   oxygen + icosanoyl-CoA => hydrogen peroxide + trans-icos-2-enoyl-CoA  (peroxisome)
   Genes: PAPLA_02012 or PAPLA_02013

37. fatty acyl-CoA transport via ABC system (C22:0)
   ATP [cytoplasm] + H2O [cytoplasm] + docosanoyl-CoA [cytoplasm] => ADP [cytoplasm] + H+ [cytoplasm] + phosphate [cytoplasm] + docosanoyl-CoA [peroxisome]
   Genes: PAPLA_00910 and PAPLA_00910

38. acyl-CoA oxidase (docosanoyl-CoA), EC 1.3.3.6
   oxygen + docosanoyl-CoA => hydrogen peroxide + trans-docos-2-enoyl-CoA  (peroxisome)
   Genes: PAPLA_02012 or PAPLA_02013

39. fatty acyl-CoA transport via ABC system (C24:0)
   ATP [cytoplasm] + H2O [cytoplasm] + tetracosanoyl-CoA [cytoplasm] => ADP [cytoplasm] + H+ [cytoplasm] + phosphate [cytoplasm] + tetracosanoyl-CoA [peroxisome]
   Genes: PAPLA_00910 and PAPLA_00910

40. fatty acyl-CoA transport via ABC system (C26:0)
   ATP [cytoplasm] + H2O [cytoplasm] + hexacosanoyl-CoA [cytoplasm] => ADP [cytoplasm] + H+ [cytoplasm] + hexacosanoyl-CoA [peroxisome] + phosphate [cytoplasm]
   Genes: PAPLA_00910 and PAPLA_00910

41. acyl-CoA oxidase (hexacosanoyl-CoA), EC 1.3.3.6
   hexacosanoyl-CoA + oxygen => hydrogen peroxide + trans-hexacos-2-enoyl-CoA  (peroxisome)
   Genes: PAPLA_02012 or PAPLA_02013

42. acetyl-CoA C-acyltransferase (acetyl-CoA), EC 2.3.1.16
   CoA + acetoacetyl-CoA => 2 acetyl-CoA  (peroxisome)
   Genes: PAPLA_00899 or PAPLA_01492 or PAPLA_01644

43. acetyl-CoA C-acyltransferase (butanoyl-CoA), EC 2.3.1.16
   CoA + 3-oxohexanoyl-CoA => acetyl-CoA + butanoyl-CoA  (peroxisome)
   Genes: PAPLA_00899 or PAPLA_01492 or PAPLA_01644

44. acyl-CoA oxidase (butanoyl-CoA), EC 1.3.3.6
   oxygen + butanoyl-CoA => hydrogen peroxide + but-2-enoyl-CoA  (peroxisome)
   Genes: PAPLA_02012 or PAPLA_02013

45. acetyl-CoA C-acyltransferase (hexanoyl-CoA), EC 2.3.1.16
   CoA + 3-oxooctanoyl-CoA => acetyl-CoA + hexanoyl-CoA  (peroxisome)
   Genes: PAPLA_00899 or PAPLA_01492 or PAPLA_01644

46. acyl-CoA oxidase (hexanoyl-CoA), EC 1.3.3.6
   oxygen + hexanoyl-CoA => hydrogen peroxide + trans-hex-2-enoyl-CoA  (peroxisome)
   Genes: PAPLA_02012 or PAPLA_02013

47. acetyl-CoA C-acyltransferase (stearoyl-CoA), EC 2.3.1.16
   CoA + 3-oxoicosanoyl-CoA => acetyl-CoA + stearoyl-CoA  (peroxisome)
   Genes: PAPLA_00899 or PAPLA_01492 or PAPLA_01644

48. acetyl-CoA C-acyltransferase (icosanoyl-CoA), EC 2.3.1.16
   CoA + 3-oxodocosanoyl-CoA => acetyl-CoA + icosanoyl-CoA  (peroxisome)
   Genes: PAPLA_00899 or PAPLA_01492 or PAPLA_01644

49. acetyl-CoA C-acyltransferase (docosanoyl-CoA), EC 2.3.1.16
   CoA + 3-oxotetracosanoyl-CoA => acetyl-CoA + docosanoyl-CoA  (peroxisome)
   Genes: PAPLA_00899 or PAPLA_01492 or PAPLA_01644

50. acetyl-CoA C-acyltransferase (cis-tetradec-7-enoyl-CoA), EC 2.3.1.16
   CoA + 3-oxo-cis-hexadec-9-enoyl-CoA => acetyl-CoA + cis-tetradec-7-enoyl-CoA  (peroxisome)
   Genes: PAPLA_00899 or PAPLA_01492 or PAPLA_01644

51. acyl-CoA oxidase (cis-tetradec-7-enoyl-CoA), EC 1.3.3.6
   oxygen + cis-tetradec-7-enoyl-CoA => hydrogen peroxide + trans-2,cis-7-tetradecadienoyl-CoA  (peroxisome)
   Genes: PAPLA_02012 or PAPLA_02013

52. acetyl-CoA C-acyltransferase (cis-dodec-5-enoyl-CoA), EC 2.3.1.16
   CoA + 3-oxo-cis-tetradec-7-enoyl-CoA => acetyl-CoA + cis-dodec-5-enoyl-CoA  (peroxisome)
   Genes: PAPLA_00899 or PAPLA_01492 or PAPLA_01644

53. acyl-CoA oxidase (cis-dodec-5-enoyl-CoA), EC 1.3.3.6
   oxygen + cis-dodec-5-enoyl-CoA => hydrogen peroxide + trans-2,cis-5-dodecadienoyl-CoA  (peroxisome)
   Genes: PAPLA_02012 or PAPLA_02013

54. acetyl-CoA C-acyltransferase (cis-dec-3-enoyl-CoA), EC 2.3.1.16
   CoA + 3-oxo-cis-dodec-5-enoyl-CoA => acetyl-CoA + cis-dec-3-enoyl-CoA  (peroxisome)
   Genes: PAPLA_00899 or PAPLA_01492 or PAPLA_01644

55. acetyl-CoA C-acyltransferase (cis-hexadec-7-enoyl-CoA), EC 2.3.1.16
   CoA + 3-oxo-cis-octadec-9-enoyl-CoA => acetyl-CoA + cis-hexadec-7-enoyl-CoA  (peroxisome)
   Genes: PAPLA_00899 or PAPLA_01492 or PAPLA_01644

56. acyl-CoA oxidase (cis-hexadec-7-enoyl-CoA), EC 1.3.3.6
   oxygen + cis-hexadec-7-enoyl-CoA => hydrogen peroxide + trans-2,cis-7-hexadecadienoyl-CoA  (peroxisome)
   Genes: PAPLA_02012 or PAPLA_02013

57. acetyl-CoA C-acyltransferase (cis-tetradec-5-enoyl-CoA), EC 2.3.1.16
   CoA + 3-oxo-cis-hexadec-7-enoyl-CoA => acetyl-CoA + cis-tetradec-5-enoyl-CoA  (peroxisome)
   Genes: PAPLA_00899 or PAPLA_01492 or PAPLA_01644

58. acyl-CoA oxidase (cis-tetradec-5-enoyl-CoA), EC 1.3.3.6
   oxygen + cis-tetradec-5-enoyl-CoA => hydrogen peroxide + trans-2,cis-5-tetradecadienoyl-CoA  (peroxisome)
   Genes: PAPLA_02012 or PAPLA_02013

59. acetyl-CoA C-acyltransferase (cis-dodec-3-enoyl-CoA), EC 2.3.1.16
   CoA + 3-oxo-cis-tetradec-5-enoyl-CoA => acetyl-CoA + cis-dodec-3-enoyl-CoA  (peroxisome)
   Genes: PAPLA_00899 or PAPLA_01492 or PAPLA_01644

60. 2,4-dienoyl-CoA reductase (trans-2,trans-4-dodecadienoyl-CoA), EC 1.3.1.34
   H+ + NADPH + trans-2,trans-4-dodecadienoyl-CoA => NADP(+) + trans-dodec-3-enoyl-CoA  (peroxisome)
   Genes: PAPLA_06105

61. isocitrate dehydrogenase (NADP+), peroxisomal, EC 1.1.1.42
   isocitrate + NADP(+) => 2-oxoglutarate + CO2 + NADPH  (peroxisome)
   Genes: PAPLA_03860

62. 2,4-dienoyl-CoA reductase (trans-2,trans-4-tetradecadienoyl-CoA), EC 1.3.1.34
   H+ + NADPH + trans-2,trans-4-tetradecadienoyl-CoA => NADP(+) + trans-tetradec-3-enoyl-CoA  (peroxisome)
   Genes: PAPLA_06105

Genes: PAPLA_00899, PAPLA_01492, PAPLA_01644, PAPLA_02012, PAPLA_02013, PAPLA_04226, PAPLA_02653, PAPLA_01481, PAPLA_02851, PAPLA_01929, PAPLA_03509, PAPLA_04772, PAPLA_03860, PAPLA_02274, PAPLA_00359, PAPLA_00910, PAPLA_06105

Subsystem: Peroxisome